Aberrant Cell Cycle and Apoptotic Changes Characterise Severe Influenza A Infection – A Meta-Analysis of Genomic Signatures in Circulating Leukocytes
Aberrant Cell Cycle and Apoptotic Changes Characterise Severe Influenza A Infection – A Meta-Analysis of Genomic Signatures in Circulating Leukocytes. Grant Parnell, et al. PLoS One. 2011;6(3):e17186. PMC3050844, Figure 5

(A) Apoptosis and cell cycle pathways during influenza infection. Direct interaction networks for cell cycle and apoptosis genes in (B) mild influenza A infection and (C) severe influenza A infection. Dark blue lines represent apoptosis whereas green lines represent cell cycle pathways. The pale blue line indicates that these genes are involved in both apoptosis and cell cycle pathways. The thin edges represent the expanded network of the DNA-damage response pathway. Coloured circles above individual genes indicate up (red) or down (blue) regulation.

Automatic matches of the figure's words to Homo sapiens gene names (unchecked): AN, CTCF, AR, MAL, CDK3
